Pathway figure: Signaling pathways and targeted therapy for myocardial infarction
Paper: Signaling pathways and targeted therapy for myocardial infarction. Qing Zhang, et al. Signal Transduct Target Ther. 2022;7:78. PMC8913803, F4
Possible Homo sapiens genes, matched automatically to the figure's text: POR, KEAP1, RHOA, ROCK1, ROCK2, NOTCH3
Possible Mus musculus genes, matched automatically to the figure's text: Por, Keap1, 106821731, Rhoa, Rock1, Rock2, Notch3, Hif1a

Caption: a Nrf2/HO-1 signaling pathway and targeted therapy post MI. NRF2/HO-1 plays a crucial role in combating various oxidative stress responses and heart remodeling after MI. It exists in almost all kinds of cells in the body to maintain homeostasis and reduce oxidative stress. In addition, this pathway also plays an important role in stem cell therapy of MI and prognosis prediction of MI. KEAP1 kelch like ECH associated protein 1, NRF2 nuclear factor erythroid-derived 2-related factor 2, HO-1 heme oxygenase-1, ARE antioxidant responsive element, ROS reactive oxygen species. b RhoA/ROCK signaling pathway and targeted therapy post MI. RhoA switches back and forth between inactive GDP state and active GTP state, so as to play its biological role. ROCK is a downstream molecule of Rhoa. They all play a role in fibrosis, ventricular remodeling, and cardiac repair after myocardial infarction. Many drugs, including statins, can play their role in treating myocardial infarction by targeting the RhoA/ROCK pathway. RhoA Ras homolog family member A, ROCK Rho associated coiled-coil containing protein kinase, HIF-1α hypoxia inducible factor-1α, HMG-CoA hydroxymethylglutaryl-CoA, GAP GTPase-activating protein, GDI guanine dissociation inhibitor, GDP guanosine diphosphate, GTP guanosine triphosphate, GEF guanine nucleotide exchange factor
